Possible Homo sapiens genes, matched automatically to the figure's text: CTNNB1, SMAD2, EGF, EGFR

Caption: Signaling pathways through which macrophages regulate β-cell replication. M2 macrophages, not only release TGF-β1 to directly induce upregulation of SMAD7 in β cells, but also release EGF to activate EGFR signaling that inhibits TGF-β1-activated SMAD2 nuclear translocation, resulting in inhibition of TGF-β receptor signaling. SMAD7 promotes β-cell proliferation by increasing CyclinD1 and CyclinD2 and by inducing nuclear exclusion of p27. M2 macrophages also secrete Wnt ligands to activate the Wnt signaling pathway, which induces nuclear translocation and retention of β-catenin to promote β-cell replication. Abbreviations: EGF, epidermal growth factor; EGFR, EGF receptor; TGF-β1, transforming growth factor-β1.
Paper: Concise Review: New Insights Into the Role of Macrophages in β-Cell Proliferation. Xiangwei Xiao, et al. Stem Cells Transl Med. 2015 Jun;4(6):655-658. PMC4449096, F1
Pathway figure: Signaling pathways through which macrophages regulate Beta-cell replication
